P7C3 compound
Mus musculus, Comparative Toxicogenomics Database, MeSH C552520

Effects on cell and tissue processes:
- P7C3 compound analog inhibits the reaction [SOD1 gene mutant form results in decreased locomotory behavior] (PMID 23027932)
- P7C3 compound analog inhibits the reaction [SOD1 gene mutant form results in increased positive regulation of neuron death], in Spinal Cord Ventral Horn, Motor Neurons (PMID 23027932)
